Reaction: beta-D-glucose (MNXM1364060) + Propyl cinnamate (MNXM727775) = 1-O-(trans-cinnamoyl)-beta-D-glucose (MNXM1616) + 1-propanol (MNXM6396)
Mass and charge balanced.

The same reaction in each source database:
- ModelSEED: trans-Cinnamoyl beta-D-glucoside + Optal = beta-D-Glucose + Propyl cinnamate

Names: 1-O-trans-Cinnamoyl-beta-D-glucopyranose:alcohol O-cinnamoyltransferase; R05061; alcohol O-cinnamoyltransferase
EC numbers: 2.3.1.152 (alcohol O-cinnamoyltransferase)
Source identifiers: ModelSEED rxn15508
MetaNetX MNXR173409
